Dgat2 (Diacylglycerol O-acyltransferase 2, Q9DCV3), Mus musculus

Lipid metabolism enzyme curated in SwissLipids (SLP:000000303). Curated reactions: 5.

- 1,2-di-(9Z-octadecenoyl)-sn-glycerol + hexadecanoyl-CoA => 1,2-di-(9Z-octadecenoyl)-3-hexadecanoyl-sn-glycerol + CoA [RHEA:38164]
- (9Z)-octadecenoyl-CoA + 1,2-di-(9Z-octadecenoyl)-sn-glycerol => 1,2,3-tri-(9Z-octadecenoyl)-sn-glycerol + CoA [RHEA:38220]
- (9Z)-octadecenoyl-CoA + 1,3-di-(9Z-octadecenoyl)-sn-glycerol => 1,2,3-tri-(9Z-octadecenoyl)-sn-glycerol + CoA [RHEA:38436]
- 2,3-di-(9Z-octadecenoyl)-sn-glycerol + (9Z)-octadecenoyl-CoA => 1,2,3-tri-(9Z-octadecenoyl)-sn-glycerol + CoA [RHEA:38440]
- 2-(9Z)-octadecenoylglycerol + hexadecanoyl-CoA => CoA + 1-hexadecanoyl-2-(9Z-octadecenoyl)-sn-glycerol [RHEA:38072]